One subsystem of Ankrah2021 - Genome scale metabolic model of Drosophila gut microbe Lactobacillus brevis (BioModels MODEL2002040005), a genome-scale metabolic model of Levilactobacillus brevis: 1 reaction and 3 genes.

1. Acyl carrier protein synthase, EC 2.7.8.7
   apoprotein + CoA -> acyl carrier protein + H+ + Adenosine 3,5-bisphosphate  (cytoplasm)
   Genes: (LbDm2_0318 and LbDm2_2366) or (LbDm2_0299 and LbDm2_2366)

Subsystem: Pantothenate and CoA biosynthesis